A biochemical reaction

## Equation
dTDP-L-epivancosamine + Desvancosaminyl-vancomycin <=> dTDP + Chloroorienticin B

## Compounds
dTDP (C00363, C10H16N2O11P2)
dTDP-L-epivancosamine (C12321, C17H29N3O13P2)
Desvancosaminyl-vancomycin (C20720, C59H62Cl2N8O22)
Chloroorienticin B (C20721, C66H75Cl2N9O24)

## Substrate-product pairs
dTDP / dTDP-L-epivancosamine (RC00005)
Desvancosaminyl-vancomycin / Chloroorienticin B (RC00049)

This reaction is dTDP-L-4-epi-vancosamine:desvancosaminyl-vancomycin vancosaminyltransferase.
KEGG reaction R10595

## Enzymes
chloroorienticin B synthase (EC 2.4.1.311)

## Orthologs
chloroorienticin B synthase (gtfA, K16440)

## Cross-references
RHEA: 38594
